high frequency lysogenization protein
KEGG ortholog K07153
Symbol: hflD

[Functional classification]
KEGG Orthology (KO) > Not Included in Pathway or Brite > Poorly characterized > General function prediction only

[Genes in model organisms]
Escherichia coli K-12 MG1655: hflD
Pseudomonas aeruginosa PAO1: PA2627

[Cross-references]
COG: COG2915

[References]
Kihara A et al. Revisiting the lysogenization control of bacteriophage lambda. Identification and characterization of a new host component, HflD. J Biol Chem 276:13695-700 (2001) PMID:11278968
